Reaction: S-adenosyl-L-homocysteine + a 2'-O-methyluridine32 in tRNA + H(+) = a uridine32 in tRNA + S-adenosyl-L-methionine
Mass and charge balanced.
Compounds:
- S-adenosyl-L-homocysteine (MNXM1102167; chebi:57856), C14H20N6O5S, charge 0, SMILES NC1=NC=NC2=C1N=CN2[C@@H]1O[C@H](CSCC[C@H]([NH3+])C(=O)[O-])[C@@H](O)[C@H]1O
- a 2'-O-methyluridine32 in tRNA (MNXM14317; metacycM:2-O-Methyluridine32-tRNA), C10H12N2O12P2*2, charge -2, SMILES [*]OP(=O)([O-])OC[C@H]1O[C@@H](N2C=CC(=O)NC2=O)[C@H](OC)[C@@H]1OP(=O)([O-])O[*]
- H(+) (MNXM1; mnx:PROTON), H, charge 1, SMILES [H+]
- a uridine32 in tRNA (MNXM13241; metacycM:Uridine32-in-tRNA), C9H10N2O12P2*2, charge -2, SMILES [*]OP(=O)([O-])OC[C@H]1O[C@@H](N2C=CC(=O)NC2=O)[C@H](O)[C@@H]1OP(=O)([O-])O[*]
- S-adenosyl-L-methionine (MNXM1363767; chebi:59789), C15H23N6O5S, charge 1, SMILES C[S+](CC[C@H]([NH3+])C(=O)[O-])C[C@H]1O[C@@H](N2C=NC3=C2N=CN=C3N)[C@H](O)[C@@H]1O

The same reaction in each source database:
- MetaCyc: S-adenosyl-L-methionine + a uridine32 in tRNA => a 2'-O-methyluridine32 in tRNA + S-adenosyl-L-homocysteine + H+
- ModelSEED: S-Adenosyl-L-methionine + Uridine32-in-tRNA = S-Adenosyl-homocysteine + H+ + 2-O-Methyluridine32-tRNA

Names: tRNA (cytidine32/uridine32-2'-O)-methyltransferase; RXN-11867.c; S-adenosyl-L-methionine:tRNA (cytidine32/uridine32-2'-O)-methyltransferase; TrMet(Xm32); TrmJ; YfhQ; tRNA:Cm32/Um32 methyltransferase; tRNA (cytidine(32)/uridine(32)-2'-O)-methyltransferase
EC numbers: 2.1.1.200 (tRNA (cytidine(32)/uridine(32)-2'-O)-methyltransferase)
Source identifiers: MetaCyc RXN-11867, ModelSEED rxn22202
MetaNetX MNXR117202
